EC 4.2.1.83: 4-oxalomesaconate hydratase (BRENDA)
Synonyms: 4-carboxy-2-oxobutane-1,2,4-tricarboxylate 2,3-hydro-lyase, 4-carboxy-2-oxohexenedioate hydratase, 4-oxalmesaconate hydratase, 4-oxalomesaconate hydratase, gamma-oxalomesaconate hydratase, hydratase, oxalmesaconate, OMA, OMA hydratase, oxalmesaconate hydratase, PmdE, PocOMH
MetaCyc pathways: gallate degradation I; gallate degradation II; methylgallate degradation; protocatechuate degradation I (meta-cleavage pathway)
KEGG pathways: Benzoate degradation; Microbial metabolism in diverse environments

Protein in Pseudomonas straminea: studied in [Maruyama 1985, Maruyama 1983, Li 2007]
Substrates and products in Pseudomonas straminea: (E)-3-carboxy-5-oxo-2-hex-2-enedioic acid + H2O <=> 2-hydroxy-4-oxobutane-1,2,4-tricarboxylate (i.e. (E)-4-oxobut-1-ene-1,2,4-tricarboxylate, 4-oxalmesaconate, highly specific; product: i.e. 4-carboxy-4-hydroxy-2-oxoadipic acid, gamma-oxalcitramalate) [Maruyama 1985]; (E)-3-carboxy-5-oxo-2-hex-2-enedioic acid + H2O -> 2-hydroxy-4-oxobutane-1,2,4-tricarboxylate (product: i.e. 4-carboxy-4-hydroxy-2-oxoadipic acid, gamma-oxalcitramalate) [Maruyama 1983]; 4-oxalomesaconate -> ? [Li 2007]
Metals and ions in Pseudomonas straminea: no Fe2+- or Mn2+-dependent activation in the presence of DTT under anaerobic conditions [Maruyama 1985]; Zn2+ (PocOMH possesses one Zn2+ per subunit. It strongly binds to the enzyme protein) [Li 2007]
Activators (+) in Pseudomonas straminea: 2-mercaptoethanol [Maruyama 1985]; cysteine [Maruyama 1985]; DTT [Maruyama 1985]; reduced glutathione [Maruyama 1985]
Inhibitors (-) in Pseudomonas straminea: CoCl2 [Maruyama 1985]; CuSO4 [Maruyama 1985]; HgCl2 [Maruyama 1985]; iodoacetamide (weak) [Maruyama 1985]; NEM [Maruyama 1985]; NiCl2 [Maruyama 1985]; PCMB [Maruyama 1985]; ZnCl2 [Maruyama 1985]; HgCl2 (partially reversed by DTT) [Maruyama 1983]; PCMB (partially reversed by DTT) [Maruyama 1983]; 5,5'-dithiobis(2-nitrobenzoic acid) (inhibition is primarily due to modification of Cys186. DTNB-treated C186S remains fully active) [Li 2007]; HgCl2 (1 mM, all the mutant enzymes lose activity with incubation (C92S, C96S, C124S, C131S, C183S, C186S, C205S, C260S)) [Li 2007]; Zn2+ [Li 2007]
KM in Pseudomonas straminea: 0.0064 mM for (E)-3-Carboxy-5-oxo-2-hex-2-enedioic acid (pH 8.0, 24°C) [Maruyama 1985]; 0.014 mM for 2-hydroxy-4-oxobutane-1,2,4-tricarboxylate (pH 8.0, 24°C) [Maruyama 1985]; 0.0029 mM for 4-oxalomesaconate (25°C, pH 8.0, mutant enzyme C92S) [Li 2007]; 0.00618 mM for 4-oxalomesaconate (25°C, pH 8.0, mutant enzyme C205S) [Li 2007]; 0.00733 mM for 4-oxalomesaconate (25°C, pH 8.0, mutant enzyme C260S) [Li 2007]; 0.00794 mM for 4-oxalomesaconate (25°C, pH 8.0, mutant enzyme C124S) [Li 2007]; 0.00838 mM for 4-oxalomesaconate (25°C, pH 8.0, mutant enzyme C131S) [Li 2007]; 0.00851 mM for 4-oxalomesaconate (25°C, pH 8.0, mutant enzyme C183S) [Li 2007]; 0.00994 mM for 4-oxalomesaconate (25°C, pH 8.0, mutant enzyme C186S) [Li 2007]; 0.0107 mM for 4-oxalomesaconate (25°C, pH 8.0, wild-type enzyme) [Li 2007]; 0.087 mM for 4-oxalomesaconate (25°C, pH 8.0, mutant enzyme C96S) [Li 2007]
kcat in Pseudomonas straminea: 2.2 s-1 for 4-oxalomesaconate (25°C, pH 8.0, mutant enzyme C131S) [Li 2007]; 2.3 s-1 for 4-oxalomesaconate (25°C, pH 8.0, wild-type enzyme) [Li 2007]; 24.1 s-1 for 4-oxalomesaconate (25°C, pH 8.0, mutant enzyme C92S) [Li 2007]; 33.9 s-1 for 4-oxalomesaconate (25°C, pH 8.0, mutant enzyme C183S) [Li 2007]; 56 s-1 for 4-oxalomesaconate (25°C, pH 8.0, mutant enzyme C205S) [Li 2007]; 60.8 s-1 for 4-oxalomesaconate (25°C, pH 8.0, mutant enzyme C260S) [Li 2007]; 74.1 s-1 for 4-oxalomesaconate (25°C, pH 8.0, mutant enzyme C131S) [Li 2007]; 75.4 s-1 for 4-oxalomesaconate (25°C, pH 8.0, wild-type enzyme) [Li 2007]; 81.3 s-1 for 4-oxalomesaconate (25°C, pH 8.0, mutant enzyme C186S) [Li 2007]; 104 s-1 for 4-oxalomesaconate (25°C, pH 8.0, mutant enzyme C124S) [Li 2007]; 159 s-1 for 4-oxalomesaconate (25°C, pH 8.0, mutant enzyme C96S) [Li 2007]
Specific activity in Pseudomonas straminea: 108 µmol/min/mg [Maruyama 1985]; 113 µmol/min/mg [Li 2007]
Source tissue in Pseudomonas straminea: culture condition:phthalate-grown cell [Maruyama 1983]
Variants in Pseudomonas straminea: C124S (kcat/Km for 4-oxalomesaconate is 1.9fold higher than wild-type value, mutant enzyme is less stable than wild-type enzyme at 4°C in 20 mM potassium phosphate buffer containing 1 mM DTT, mutant enzyme is less stable than wild-type enzyme at 4°C in 20 mM potassium phosphate buffer containing 1 mM DTT) [Li 2007]; C131S (kcat/Km for 4-oxalomesaconate is 26% higher than wild-type value, mutant enzyme is less stable than wild-type enzyme at 4°C in 20 mM potassium phosphate buffer containing 1 mM DTT) [Li 2007]; C183S (kcat/Km for 4-oxalomesaconate is 1.8fold higher than wild-type value, mutant enzyme is less stable than wild-type enzyme at 4°C in 20 mM potassium phosphate buffer containing 1 mM DTT) [Li 2007]; C186S (kcat/Km for 4-oxalomesaconate is 16% higher than wild-type value, mutant enzyme is more stable than wild-type enzyme at 4°C in 20 mM potassium phosphate buffer containing 1 mM DTT) [Li 2007]; C205S (kcat/Km for 4-oxalomesaconate is 29% higher than wild-type value, mutant enzyme is less stable than wild-type enzyme at 4°C in 20 mM potassium phosphate buffer containing 1 mM DTT) [Li 2007]; C260S (kcat/Km for 4-oxalomesaconate is 18% higher than wild-type value, mutant enzyme is less stable than wild-type enzyme at 4°C in 20 mM potassium phosphate buffer containing 1 mM DTT) [Li 2007]; C92S (kcat/Km for 4-oxalomesaconate is 18% higher than wild-type value, mutant enzyme is less stable than wild-type enzyme at 4°C in 20 mM potassium phosphate buffer containing 1 mM DTT) [Li 2007]; C96S (kcat/Km for 4-oxalomesaconate is 3.9fold lower than wild-type value, mutant enzyme is less stable than wild-type enzyme at 4°C in 20 mM potassium phosphate buffer containing 1 mM DTT) [Li 2007]
Subunits in Pseudomonas straminea: homodimer (2 * 37000, SDS-PAGE) [Maruyama 1985]; dimer (2 * 38000, SDS-PAGE) [Li 2007]
Molecular weight in Pseudomonas straminea: 37000 Da (2 * 37000, SDS-PAGE) [Maruyama 1985]; 68000 Da (gel filtration) [Maruyama 1985]; 55000 Da (gel filtration) [Maruyama 1983]; 38000 Da (2 * 38000, SDS-PAGE) [Li 2007]; 72000 Da (gel filtration) [Li 2007]
pH optimum in Pseudomonas straminea: 8.4 [Maruyama 1985]; 8.2 [Maruyama 1983]
pH range in Pseudomonas straminea: 7.2-9.6 (50% of activity maximum at pH 7.2 and 9.6) [Maruyama 1985]; 7.4-9.1 (50% of activity maximum at pH 7.4 and 9.1) [Maruyama 1983]
Temperature optimum in Pseudomonas straminea: 24 °C (assay at) [Maruyama 1985, Maruyama 1983]
pI in Pseudomonas straminea: 4.9 (isoelectric focusing) [Maruyama 1985]; 5.1 (focusing at 6°C) [Maruyama 1983]
Storage in Pseudomonas straminea: -20°C, stable for at least 1 month [Maruyama 1985]; -20°C, enzyme gradually inactivated, complete loss of activity after 6 months [Maruyama 1983]; -25°C, 20 mM potassium phosphate buffer containing 1 mM DTT, stable for at least 2 months [Li 2007]; 4°C, 20 mM potassium phosphate buffer containing 1 mM DTT, wild-type enzyme loses 20% of initial activity after 1 d [Li 2007]
Oxidation stability in Pseudomonas straminea: the enzyme is unstable in absence of reducing reagents [Li 2007]
Purification in Pseudomonas straminea: partial [Maruyama 1983]; recombinant [Li 2007]
Names used in Pseudomonas straminea: 4-oxalomesaconate hydratase [Li 2007]; PocOMH [Li 2007]

Protein in Comamonas testosteroni: D0IZN8, Q93PS9 (D0IZN8: gene pmdE; Q93PS9: gene pmdE) [Ni 2013]
Substrates and products in Comamonas testosteroni: 2-hydroxy-4-carboxy-hexa-2,4-dienedioate -> 4-carboxy-4-hydroxy-2-oxoadipate + H2O (4-oxalomesaconate hydratase uses only enol-OMA as substrate) [Ni 2013]
Function in Comamonas testosteroni: evolution (comparison of gene clusters of the protocatechuate 4,5-cleavage pathway in bacterial strains, overview) [Ni 2013]; malfunction (a pmdE knock out mutant loses the ability to grow on vanillate, 3-hydroxybenzoate, and 4-hydroxybenzoate as carbon sources. This ability to grow on vanillate, 3-hydroxybenzoate, and 4-hydroxybenzoate is restored by genetic complementation) [Ni 2013]; metabolism (the enzyme is active in the protocatechuate 4,5-cleavage pathway. Gene pmdU encodes an 4-oxalomesaconate tautomerase and catalyzes conversion of 4-oxalomesaconate-keto into 4-oxalomesaconate-enol, which is the only substrate of 4-oxalomesaconate hydratase. Pathway overview) [Ni 2013]; physiological function (the enzyme in strain CNB-1 is essential for growth on phenol, gentisate, vanillate, 3-hydroxybenzoate, and 4-hydroxybenzoate as carbon and energy sources) [Ni 2013]
Source tissue in Comamonas testosteroni: culture condition:3-hydroxybenzoate-grown cell [Ni 2013]; culture condition:4-hydroxybenzoate-grown cell [Ni 2013]; culture condition:gentisate-grown cell [Ni 2013]; culture condition:phenol-grown cell [Ni 2013]; culture condition:vanillate-grown cell [Ni 2013]; strain CNB-1 grows on phenol, gentisate, vanillate, 3-hydroxybenzoate, and 4-hydroxybenzoate as carbon and energy sources, but does not grow on resorcinol, 2,4-dihydroxybenzoate, 4-cresol, and phenylacetate [Ni 2013]
Variants in Comamonas testosteroni: generation of several pmdE gene truncated mutants, lacking residues 6 to 226, 32 to 296, or 105 to 215, overview. A pmdE knock out mutant loses the ability to grow on vanillate, 3-hydroxybenzoate, and 4-hydroxybenzoate as carbon sources. This ability to grow on vanillate, 3-hydroxybenzoate, and 4-hydroxybenzoate is restored by genetic complementation [Ni 2013]
pH optimum in Comamonas testosteroni: 7 (assay at, about) [Ni 2013]
Temperature optimum in Comamonas testosteroni: 22 °C (assay at room temperature) [Ni 2013]
pI in Comamonas testosteroni: 5.81 (sequence calculation) [Ni 2013]; 6.23 (isoelectric focusing) [Ni 2013]
Cloning in Comamonas testosteroni: gene pmdE [Ni 2013]; gene pmdE, expression of wild-type and mutants in Escherichia coli [Ni 2013]
Names used in Comamonas testosteroni: OMA [Ni 2013]; PmdE [Ni 2013]

Protein in Sphingomonas paucimobilis: ligJ (Q9KWL6) [Hara 2000]
Natural substrates and products in Sphingomonas paucimobilis: enzyme is essential for catabolism of both vanillate and syringate [Hara 2000]
Substrates and products in Sphingomonas paucimobilis: (E)-3-carboxy-5-oxo-2-hex-2-enedioic acid + H2O -> 2-hydroxy-4-oxobutane-1,2,4-tricarboxylate [Hara 2000]
Activators (+) in Sphingomonas paucimobilis: cysteine [Hara 2000]; DTT [Hara 2000]; reduced glutathione [Hara 2000]
Inhibitors (-) in Sphingomonas paucimobilis: HgCl2 [Hara 2000]
KM in Sphingomonas paucimobilis: 0.138 mM for (E)-3-Carboxy-5-oxo-2-hex-2-enedioic acid (pH 8.0, 30°C) [Hara 2000]
Specific activity in Sphingomonas paucimobilis: 557 µmol/min/mg [Hara 2000]
Subunits in Sphingomonas paucimobilis: homodimer (2 * 38000) [Hara 2000]
Molecular weight in Sphingomonas paucimobilis: 38000 Da (2 * 38000) [Hara 2000]; 69500 Da (gel filtration) [Hara 2000]
Temperature optimum in Sphingomonas paucimobilis: 30 °C [Hara 2000]
pI in Sphingomonas paucimobilis: 4.9 (isoelectric focusing) [Hara 2000]
Cloning in Sphingomonas paucimobilis: expression in Escherichia coli [Hara 2000]
Purification in Sphingomonas paucimobilis: recombinant enzyme [Hara 2000]

Protein in Sphingobium sp. SYK-6: studied in [Hogancamp 2018]
Substrates and products in Sphingobium sp. SYK-6: (3Z)-2-keto-4-carboxy-3-hexenedioate + H2O -> 4-carboxy-4-hydroxy-2-oxoadipate (preferred substrate for the LigJ hydratase) [Hogancamp 2018]
Cloning in Sphingobium sp. SYK-6: expression in Escherichia coli [Hogancamp 2018]
Names used in Sphingobium sp. SYK-6: LigJ [Hogancamp 2018]

Protein in Pseudomonas straminea NGJ1: studied in [Li 2007]
Substrates and products in Pseudomonas straminea NGJ1: 4-oxalomesaconate -> ? [Li 2007]

Protein in Comamonas testosteroni CNB-1: Q93PS9 (gene pmdE) [Ni 2013]
Substrates and products in Comamonas testosteroni CNB-1: 2-hydroxy-4-carboxy-hexa-2,4-dienedioate -> 4-carboxy-4-hydroxy-2-oxoadipate + H2O (4-oxalomesaconate hydratase uses only enol-OMA as substrate) [Ni 2013]

Protein in Comamonas testosteroni CNB-2: D0IZN8 (gene pmdE) [Ni 2013]
Substrates and products in Comamonas testosteroni CNB-2: 2-hydroxy-4-carboxy-hexa-2,4-dienedioate -> 4-carboxy-4-hydroxy-2-oxoadipate + H2O (4-oxalomesaconate hydratase uses only enol-OMA as substrate) [Ni 2013]

References:
[Maruyama 1985] Maruyama, K. Purification and properties of gamma-oxalomesaconate hydratase from Pseudomonas ochraceae grown with phthalate (1985), Biochem. Biophys. Res. Commun., 128, 271-277.
[Maruyama 1983] Maruyama, K. Enzymes responsible for degradation of 4-oxalmesaconic acid in Pseudomonas ochraceae (1983), J. Biochem., 93, 567-574.
[Hara 2000] Hara, H.; Masai, E.; Katayama, Y.; Fukuda, M. The 4-oxalomesaconate hydratase gene, involved in the protocatechuate 4,5-cleavage pathway, is essential to vanillate and syringate degradation in Sphingomonas paucimobilis SYK-6 (2000), J. Bacteriol., 182, 6950-6957.
[Li 2007] Li, S.; Kimura, M.; Takashima, T.; Hayashi, K.; Inoue, K.; Ishiguro, R.; Sugisaki, H.; Maruyama, K. Role of cysteine residues in 4-oxalomesaconate hydratase from Pseudomonas ochraceae NGJ1 (2007), Biosci. Biotechnol. Biochem., 71, 449-457.
[Ni 2013] Ni, B.; Zhang, Y.; Chen, D.W.; Wang, B.J.; Liu, S.J. Assimilation of aromatic compounds by Comamonas testosteroni: characterization and spreadability of protocatechuate 4,5-cleavage pathway in bacteria (2013), Appl. Microbiol. Biotechnol., 97, 6031-6041.
[Hogancamp 2018] Hogancamp, T.N.; Raushel, F.M. Functional annotation of LigU as a 1,3-allylic isomerase during the degradation of lignin in the protocatechuate 4,5-cleavage pathway from the soil bacterium Sphingobium sp. SYK-6 (2018), Biochemistry, 57, 2837-2845 .